Left side:
- 4alpha-hydroxymethyl-4beta-methyl-5alpha-cholest-8-en-3beta-ol [4α-hydroxymethyl-4β-methyl-5α-8-cholesten-3β-ol]: CHEBI:87045; formula C29H50O2, charge 0; SMILES CC(C)CCC[C@@H](C)[C@H]1CC[C@H]2C3=C(CC[C@]12C)[C@@]1(C)CC[C@H](O)[C@@](C)(CO)[C@@H]1CC3
- O2 [dioxygen]: CHEBI:15379; formula O2, charge 0; SMILES O=O
- 2 x Fe(II)-[cytochrome b5]: GENERIC:10438; reactive part Fe(2+) (CHEBI:29033)
- 2 x H(+) [hydron]: CHEBI:15378; formula H, charge 1; SMILES [H+]
Right side:
- 4alpha-hydroxyformyl-4beta-methyl-5alpha-cholest-8-en-3beta-ol [4α-formyl-4β-methyl-5α-8-cholesten-3β-ol]: CHEBI:87046; formula C29H48O2, charge 0; SMILES CC(C)CCC[C@@H](C)[C@H]1CC[C@H]2C3=C(CC[C@]12C)[C@@]1(C)CC[C@H](O)[C@@](C)(C=O)[C@@H]1CC3
- 2 x Fe(III)-[cytochrome b5]: GENERIC:10439; reactive part Fe(3+) (CHEBI:29034)
- 2 x H2O [water]: CHEBI:15377; formula H2O, charge 0; SMILES O
Reaction SMILES (left to right): [H][C@@]12CC/C3=C(/CC[C@@]4(C)[C@@]3([H])CC[C@]4([H])[C@H](C)CCCC(C)C)[C@@]1(C)CC[C@H](O)[C@@]2(C)CO.[Fe+2].[Fe+2].O=O.[H+].[H+]>>[H][C@@]12CC/C3=C(/CC[C@@]4(C)[C@@]3([H])CC[C@]4([H])[C@H](C)CCCC(C)C)[C@@]1(C)CC[C@H](O)[C@@]2(C)C=O.[Fe+3].[Fe+3].[H]O[H].[H]O[H]
Status: approved, chemically balanced.

Literature: PMID:4383278, PMID:7430141, PMID:4234469, PMID:3949790, PMID:7228857, PMID:5791927

These participants make up RHEA:46820: 4alpha-hydroxymethyl-4beta-methyl-5alpha-cholest-8-en-3beta-ol + 2 Fe(II)-[cytochrome b5] + O2 + 2 H(+) = 4alpha-hydroxyformyl-4beta-methyl-5alpha-cholest-8-en-3beta-ol + 2 Fe(III)-[cytochrome b5] + 2 H2O
